ARHGAP20 (Homo sapiens): relations recorded in Comparative Toxicogenomics Database
This database curates links between chemicals and genes. Its gene-to-gene pairs are inferred by rule, often only because both genes are linked to the same chemical, so the cited papers may not show a direct effect.

ARHGAP20 has its expression controlled by INS [PMID 28628672].
ARHGAP20 is affected by (-)-epigallocatechin 3-gallate [PMID 22079256]; 3-isobutyl-1-methyl-7H-xanthine [PMID 28628672]; CGP 52608 [PMID 28238834]; aflatoxin B1 [PMID 27153756]; all-trans-retinoic acid [PMID 23724009]; benzo[a]pyrene [PMID 27901495]; benzo[a]pyrene diol epoxide I [PMID 20382639]; bisphenol A [PMID 28628672, 31601247]; cyclosporin A [PMID 27989131]; dexamethasone [PMID 25047013, 28628672]; fulvestrant [PMID 31601247]; indometacin [PMID 28628672]; lead(0) [PMID 28903495]; melphalan [PMID 22363485]; paracetamol [PMID 21420995, 29067470, 33387578]; potassium chromate [PMID 22079256]; silicon dioxide [PMID 23806026]; sulforaphane [PMID 31838189]; triclosan [PMID 30510588].
ARHGAP20 is in a complex with RORA.